Plin2, perilipin 2 (Mus musculus)

Lipid-related gene in the LIPID MAPS Proteome Database (LMP001772). Gene ID 11520. UniProt P43883.

Synonyms: AA407157; ADPH; Adfp; Adrp
Alternate names: perilipin-2; adipophilin; adipose differentiation related protein; adipose differentiation-related protein
Map Location: 4 C4 4 40.69 cM
Function: May be involved in development and maintenance of adipose tissue.
Induction: By dexamethasone.
Similarity: Belongs to the perilipin family. {ECO:0000305}.
Subcellular Location: Membrane; Peripheral membrane protein.
Tissue Specificity: Adipose tissue specific. Expressed abundantly and preferentially in fat pads.
Reactome pathways: Metabolism; PPARA activates gene expression; Regulation of lipid metabolism by Peroxisome proliferator-activated receptor alpha (PPARalpha)
GO process: lipid storage (IDA); long-chain fatty acid transport (IDA); response to drug (IEA); response to organic cyclic compound (IEA)
GO component: cytoplasm (IDA); cytosol (IDA); lipid particle (IDA); nucleus (IDA); plasma membrane (IDA)
Domains: Perilipin